MNXR194026: reaction in the MetaNetX namespace

Reaction: (N-acetylgalactosaminyl)2-(glucosyl)-(N-acetylgalactosaminyl)3- N,N'-diacetylbacillosaminyl-diphospho-tri-trans,hepta-cis-undecaprenol (MNXM1368560) [side 1] + H(+) (MNXM1) [side 2] + ADP (MNXM40333) [side 2] + phosphate (MNXM9) [side 2] = (N-acetylgalactosaminyl)2-(glucosyl)-(N-acetylgalactosaminyl)3- N,N'-diacetylbacillosaminyl-diphospho-tri-trans,hepta-cis-undecaprenol (MNXM1368560) [side 2] + ATP (MNXM3) [side 2] + H2O (WATER) [side 2]
Mass and charge balanced. Transport between compartments.
Compounds:
- (N-acetylgalactosaminyl)2-(glucosyl)-(N-acetylgalactosaminyl)3- N,N'-diacetylbacillosaminyl-diphospho-tri-trans,hepta-cis-undecaprenol (MNXM1368560; metacycM:CPD-14259), C111H181N7O41P2, charge -2, SMILES CC(=O)N[C@H]1[C@@H](O[C@@H]2[C@@H](NC(C)=O)[C@@H](OP(=O)([O-])OP(=O)([O-])OC/C=C(/C)CC/C=C(/C)CC/C=C(/C)CC/C=C(/C)CC/C=C(/C)CC/C=C(/C)CC/C=C(/C)CC/C=C(\C)CC/C=C(\C)CC/C=C(\C)CCC=C(C)C)O[C@H](C)[C@H]2NC(C)=O)O[C@H](CO)[C@H](O[C@H]2O[C@H](CO)[C@H](O[C@@H]3O[C@H](CO)[C@H](O[C@H]4O[C@H](CO)[C@H](O[C@@H]5O[C@H](CO)[C@H](O)[C@H](O)[C@H]5NC(C)=O)[C@H](O)[C@H]4NC(C)=O)[C@H](O[C@@H]4O[C@H](CO)[C@@H](O)[C@H](O)[C@H]4O)[C@H]3NC(C)=O)[C@H](O)[C@H]2NC(C)=O)[C@@H]1O
- H(+) (MNXM1; mnx:PROTON), H, charge 1, SMILES [H+]
- ADP (MNXM40333; chebi:456216), C10H12N5O10P2, charge -3, SMILES NC1=NC=NC2=C1N=CN2[C@@H]1O[C@H](COP(=O)([O-])OP(=O)([O-])[O-])[C@@H](O)[C@H]1O
- phosphate (MNXM9; chebi:43474), HO4P, charge -2, SMILES [H]OP(=O)([O-])[O-]
- ATP (MNXM3; chebi:30616), C10H12N5O13P3, charge -4, SMILES NC1=NC=NC2=C1N=CN2[C@@H]1O[C@H](COP(=O)([O-])OP(=O)([O-])OP(=O)([O-])[O-])[C@@H](O)[C@H]1O
- H2O (WATER; mnx:WATER), H2O, charge 0, SMILES [H]O[H]
EC numbers: 7.5.2

The same reaction in each source database:
- MetaCyc TRANS-RXN-447: ATP [inside] + (N-acetylgalactosaminyl)2-(glucosyl)-(N-acetylgalactosaminyl)3- N,N'-diacetylbacillosaminyl-diphospho-tri-trans,hepta-cis-undecaprenol [inside] + H2O [inside] => ADP [inside] + phosphate [inside] + (N-acetylgalactosaminyl)2-(glucosyl)-(N-acetylgalactosaminyl)3- N,N'-diacetylbacillosaminyl-diphospho-tri-trans,hepta-cis-undecaprenol [outside] + H+ [inside]
